ADAT1 (Homo sapiens): relations recorded in HumanCyc
Pathway Commons derived these pairs by rule from the database's reactions. Any PMIDs belong to those reactions, and may not test the pair.

ADAT1 catalyses a step that precedes the step catalysed by CPS1 [PMID 6249820, 7248316]; GLUL [PMID 8551033, 9359847]; GMPR; GMPR2; GNPDA1; GNPDA2.
ADAT1 controls production of ammonium.